SLC1A2 (Homo sapiens): relations recorded in HumanCyc
The pairs below are inferred automatically from reactions and complexes. Any citations are for those, not for the pair itself.

SLC1A2 catalyses a step that follows the step catalysed by ATP1A1 [PMID 2430951, 2477373, 2559024, 2838329, 7521911, 7791878 and 18 more]; ATP1A2 [PMID 2430951, 2477373, 2559024, 2838329, 7521911, 7791878 and 18 more]; ATP1A3 [PMID 2430951, 2477373, 2559024, 2838329, 7521911, 7791878 and 18 more]; ATP1A4 [PMID 2430951, 2477373, 2559024, 2838329, 7521911, 7791878 and 18 more]; ATP1B1 [PMID 2430951, 2477373, 2559024, 2838329, 7521911, 7791878 and 18 more]; ATP1B2 [PMID 2430951, 2477373, 2559024, 2838329, 7521911, 7791878 and 18 more]; ATP1B3 [PMID 2430951, 2477373, 2559024, 2838329, 7521911, 7791878 and 18 more]; FXYD2 [PMID 2430951, 2477373, 2559024, 2838329, 7521911, 7791878 and 14 more]; NKAIN1 [PMID 7521911]; NKAIN2 [PMID 7521911]; NKAIN3 [PMID 7521911]; NKAIN4 [PMID 7521911]; SLC24A2 [PMID 7521911, 9478004, 10484410, 10662833, 11294880, 12379639 and 2 more]; SLC24A3 [PMID 7521911, 9478004, 10484410, 10662833, 11294880, 12379639 and 2 more]; SLC24A4 [PMID 7521911]; SLC24A5 [PMID 7521911, 7791878, 7859077, 9108121, 11242046, 16116111 and 2 more]; SLC3A2 [PMID 7358676, 7521911, 11242046, 11417227, 14530974, 14730707 and 4 more]; SLC7A11 [PMID 7358676, 7521911, 11242046, 11417227, 14530974, 14730707 and 4 more]; SLC8A1 [PMID 7521911]; SLC8A2 [PMID 2484986, 7521911, 12406570, 14530974].
SLC1A2 catalyses a step that precedes the step catalysed by ABAT [PMID 7521911]; ADSS1 [PMID 15786719]; ADSS2 [PMID 1592113, 2004783, 14530974]; ASNS [PMID 2564390, 2886907, 14530974]; ASPDH; ASS1 [PMID 518841, 6766737]; ATP1A1 [PMID 2430951, 2477373, 2559024, 2838329, 7521911, 7791878 and 18 more]; ATP1A2 [PMID 2430951, 2477373, 2559024, 2838329, 7521911, 7791878 and 18 more]; ATP1A3 [PMID 2430951, 2477373, 2559024, 2838329, 7521911, 7791878 and 18 more]; ATP1A4 [PMID 2430951, 2477373, 2559024, 2838329, 7521911, 7791878 and 18 more]; ATP1B1 [PMID 2430951, 2477373, 2559024, 2838329, 7521911, 7791878 and 18 more]; ATP1B2 [PMID 2430951, 2477373, 2559024, 2838329, 7521911, 7791878 and 18 more]; ATP1B3 [PMID 2430951, 2477373, 2559024, 2838329, 7521911, 7791878 and 18 more]; CAD [PMID 19472, 2565865, 8619816, 14530974]; DARS1 [PMID 8188258, 11242046, 14730707, 16116111, 24578174]; DARS2; EARS2 [PMID 7521911]; EPRS1 [PMID 7521911, 8188258, 11242046, 14730707, 16116111, 24578174]; FPGS [PMID 1409616, 7521911, 8662720, 10777604, 11242046, 14530974 and 3 more]; FXYD2 [PMID 2430951, 2477373, 2559024, 2838329, 7521911, 7791878 and 14 more]; GAD1 [PMID 1924293, 7521911, 8088791, 10673368, 11242046, 14530974 and 6 more]; GAD2 [PMID 1924293, 7521911, 8088791, 10673368, 11242046, 14530974 and 6 more]; GCLC [PMID 7521911, 7826375, 9675072, 10515893, 10733484, 11242046 and 6 more]; GCLM [PMID 7521911, 7826375, 9675072, 10515893, 10733484, 11242046 and 6 more]; GLUL [PMID 7521911, 8551033, 9359847, 11242046, 14530974, 14730707 and 5 more].
SLC1A2 catalyses a step that precedes the step catalysed by GOT1 [PMID 2225456, 3346220, 6930651, 7113743, 7460273, 7521911 and 3 more]; GOT1L1 [PMID 7521911]; GPT [PMID 1931970, 7521911, 9119391, 11242046, 11863375, 14530974 and 3 more]; GPT2 [PMID 7521911, 11863375, 14530974]; NAGS [PMID 7126172, 7521911]; NKAIN1 [PMID 7521911]; NKAIN2 [PMID 7521911]; NKAIN3 [PMID 7521911]; NKAIN4 [PMID 7521911]; PAICS [PMID 2253271, 14530974]; PSAT1 [PMID 7521911, 11242046, 12633500, 14530974, 14730707, 16116111 and 1 more]; RIMKLA [PMID 7521911, 11242046, 14730707, 16116111, 20657015, 21454531 and 2 more]; SLC17A6 [PMID 7521911, 8632143, 11242046, 11432869, 11698620, 12151341 and 6 more]; SLC17A7 [PMID 7521911, 8632143, 11001057, 11242046, 11432869, 11698620 and 8 more]; SLC17A8 [PMID 7521911, 8632143, 11242046, 11432869, 11698620, 12151341 and 7 more]; SLC24A2 [PMID 7521911, 9478004, 10484410, 10662833, 11294880, 12379639 and 2 more]; SLC24A3 [PMID 7521911, 9478004, 10484410, 10662833, 11294880, 12379639 and 2 more]; SLC24A4 [PMID 7521911]; SLC24A5 [PMID 7521911, 7791878, 7859077, 9108121, 11242046, 16116111 and 4 more]; SLC3A2 [PMID 7358676, 7521911, 11242046, 11417227, 14530974, 14730707 and 4 more]; SLC7A11 [PMID 7358676, 7521911, 11242046, 11417227, 14530974, 14730707 and 4 more]; SLC8A1 [PMID 7521911]; SLC8A2 [PMID 2484986, 7521911, 12406570, 14530974].
SLC1A2 controls transport of the chemical L-aspartate(1-) [PMID 7521911, 7791878, 7859077, 9108121, 14530974, 16116111]; L-glutamate(1-) [PMID 7521911, 7791878, 7859077, 9108121, 11242046, 14530974 and 3 more]; sodium(1+) [PMID 7521911, 7791878, 7859077, 9108121, 11242046, 16116111 and 1 more].